interleukin 26
KEGG ortholog K05446
Symbol: IL26

## Pathways
  Cytokine-cytokine receptor interaction (map04060)
  JAK-STAT signaling pathway (map04630)

## Functional classification
  KEGG Orthology (KO) > Brite Hierarchies > Protein families: signaling and cellular processes > Cytokines and neuropeptides
  Cytokines and neuropeptides > Cytokines > Interleukins

## Genes in model organisms
  Homo sapiens (human): IL26

## Cross-references
  GO: 0045522

## References
  Knappe A et al. Induction of a novel cellular homolog of interleukin-10, AK155, by transformation of T lymphocytes with herpesvirus saimiri. J Virol 74:3881-7 (2000) doi:10.1128/JVI.74.8.3881-3887.2000
